Relations of Homo sapiens EEF2K in Comparative Toxicogenomics Database, through Pathway Commons
Gene-to-gene relations here were derived automatically, often by joining two papers through a shared chemical. They need not mean that one gene acts on the other.

EEF2K changes the state of MAPK1 [PMID 35844142]; MAPK3 [PMID 35844142].
EEF2K has its expression controlled by NOG [PMID 27188386].
EEF2K is affected by (-)-epigallocatechin 3-gallate [PMID 22079256]; 17beta-estradiol [PMID 20660070, 23019147, 32145629]; Arsenic [PMID 25304211]; Copper [PMID 20971185]; FR900359 [PMID 37730182]; N(alpha)-methyl-L-tryptophan [PMID 22595364, 31054353]; aflatoxin B1 [PMID 27153756, 30157460]; azoxystrobin [PMID 33512557]; benzo[a]pyrene [PMID 19770486, 20064835, 27901495, 30157460]; benzo[e]pyrene [PMID 30157460]; bis(2-chloroethyl) sulfide [PMID 19845377]; caffeine [PMID 35688186]; carbamazepine [PMID 25979313]; cisplatin [PMID 27392435]; cyclosporin A [PMID 20106945, 25562108]; diazinon [PMID 22964155]; dicrotophos [PMID 28302478]; dorsomorphin [PMID 27188386]; doxorubicin [PMID 29803840]; ethyl methanesulfonate [PMID 23649840]; formaldehyde [PMID 23649840]; hydroquinone [PMID 31256213]; iron dichloride [PMID 35984750]; lead(0) [PMID 19921347]; leflunomide [PMID 28988120].
EEF2K is affected by methapyrilene [PMID 30157460]; methyl methanesulfonate [PMID 23649840]; methylarsonous acid [PMID 20886546]; ozone [PMID 35430440]; paracetamol [PMID 21420995, 33387578]; potassium chromate [PMID 22079256]; progesterone [PMID 20660070]; rotenone [PMID 33512557]; sulforaphane [PMID 31838189]; trichostatin A [PMID 24935251, 26272509, 27188386]; valproic acid [PMID 17292431, 23179753, 24935251, 25979313, 26272509, 27188386 and 2 more].